Vibriobactin (cpd04146) in ModelSEED biochemistry

formula C35H39N5O11, charge 0, mass 705.0; SMILES C[C@@H]1OC(c2cccc(O)c2O)=N[C@H]1C(=O)NCCCN(CCCNC(=O)c1cccc(O)c1O)C(=O)[C@H]1N=C(c2cccc(O)c2O)O[C@@H]1C; InChIKey LLMKLMMXMOTPRU-YOAXHERRSA-N

KEGG C06769; MetaCyc CPD-2002

Formed in:
- dihydroxyphenyl-5-methyloxazoline-VibF + DHP-mOx-NS-DHB <=> H+ + Vibriobactin + VibF (rxn21292)
Consumed in:
- 7 H2O + Vibriobactin => H+ + 2 L-Threonine + 3 2,3-Dihydroxybenzoate + Bis(3-aminopropyl)amine (rxn21287)